Kalamiella piersonii infection
KEGG disease H02626
Category: Bacterial infectious disease

Kalamiella piersonii is a urease-negative gram-negative bacterium belonging to the Erwiniaceae family. K. piersonii has been isolated from the urine of a struvite stone patient, which suggests that the organism can be an opportunistic pathogen in susceptible hosts.

Pathogens:
- Kalamiella piersonii

Classification:
- Human diseases in ICD-11 classification > 16 Diseases of the genitourinary system > Diseases of the urinary system > Urolithiasis > GB70  Calculus of upper urinary tract
- Genome-based classification of infectious diseases > Bacterial infections > Infections caused by enterobacteria

Cross-references:
- ICD-11: GB70.0Z

References:
- Rekha PD et al. First Report of Pathogenic Bacterium Kalamiella piersonii Isolated from Urine of a Kidney Stone Patient: Draft Genome and Evidence for Role in Struvite  Crystallization. Pathogens 9:711 (2020) doi:10.3390/pathogens9090711
